Phase-change materials-based platforms for biomedicine
Phase-change materials-based platforms for biomedicine. Biao-Qi Chen, et al. Front Bioeng Biotechnol. 2022;10:989953. PMC9478655, F2

(A) Fabrication/structure of injectable microparticles (MPs). The MPs system is developed using a microfluidic device in an oil-in-water (O/W) single emulsion that consists of phase-change materials capric acid and octadecane and encapsulates NONOate. Reproduced with permission from Ref. (). Copyright 2018, John Wiley and Sons. (B) Design and characterization of PCM-based liposome nanoreactors. (a) The solid PCM was dissolved in melted PCM at 37 °C. (b) The scheme of endogenous stimulus-powered antibiotic release from RFP-CaO2@PCM@Lec nanoreactors for bacterial infection combination therapy. Reproduced with permission from Ref. (). Copyright 2019, Springer Nature. (C) Near infrared-activated nano-transporter (TRIDENT, also named IMP/IR780@TRN) for antibiotic-resistant bacteria killing. The prepared thermo-responsive-inspired drug-delivery nano-transporter is “melted” when the temperature rises above 43°C under the NIR irradiation, leading to the release of imipenem to the infected site. Reproduced with permission from Ref. (). Copyright 2019, Springer Nature. (D) Schematic illustration of thermosensitive urchin-like Bi2S3 hollow microsphere as a carrier of DOX/PCM for photoacoustic imaging and photothermal-chemo therapy of tumors. Reproduced with permission from Ref. (). Copyright 2020, Elsevier. (E) The scheme of the fabrication process and therapeutic mechanism of thermo-responsive (MSNs@CaO2-ICG)@LA NPs for synergistic CDT/PDT with H2O2/O2 self-supply and GSH depletion. Reproduced with permission from Ref. (). Copyright 2020, Springer Nature. (F) Schematics for preparation of metformin-loaded and PDA/LA-coated hollow mesoporous SiO2 nanocomposites and NIR-responsive release of loaded metformin on diabetic rats by the transdermal delivery method. Reproduced with permission from Ref. (). Copyright 2018, American Chemical Society. (G) Schematic illustration of (a) preparation of PT-V@TPDOX and (b) photothermally enhanced drug release and retention towards multidrug resistance cancer cells. I. Receptor-mediated endocytosis. II. Photothermally controlled drug release. III. Mitochondria targeting of TPDOX. IV. Inhibition of P-glycoprotein (P-gp) pathway. V. P-gp mediated drug efflux of TPDOX delivered by non-photothermal vector. Reproduced with permission from Ref. (). Copyright 2020, Elsevier.
